Solute carrier family 5 member 1 (gene SLC5A1, UniProt A5HNF2, BMDBP02154)

Organism: Bos taurus
Type: enzyme
General function: Involved in glucose transmembrane transporter activity

Associated metabolites:
D-Glucose